# alpha-D-Galactosyl-(1->4)-beta-D-galactosyl-(1->4)-beta-D-glucosyl-(1<->1)-ceramide
KEGG compound C04737
Also called: Globotriosylceramide; Trihexosylceramide; Gal-alpha1->4Gal-beta1->4Glc-beta1->1'Cer; Gal-alpha1->4LacCer; D-Galactosyl-1,4-D-galactosyl-1,4-D-glucosylceramide

## Properties
  Formula: C37H66NO18R

## Reactions
  UDP-alpha-D-galactose + Lactosylceramide <=> UDP + alpha-D-Galactosyl-(1->4)-beta-D-galactosyl-(1->4)-beta-D-glucosyl-(1<->1)-ceramide (R03486, EC 2.4.1.228)
  alpha-D-Galactosyl-(1->4)-beta-D-galactosyl-(1->4)-beta-D-glucosyl-(1<->1)-ceramide + H2O <=> D-Galactose + Lactosylceramide (R03618, EC 3.2.1.22, 3.2.1.47)
  alpha-D-Galactosyl-(1->4)-beta-D-galactosyl-(1->4)-beta-D-glucosyl-(1<->1)-ceramide + N-Acetyl-D-galactosamine <=> Globoside + H2O (R04184, EC 3.2.1.52)
  UDP-N-acetyl-D-galactosamine + alpha-D-Galactosyl-(1->4)-beta-D-galactosyl-(1->4)-beta-D-glucosyl-(1<->1)-ceramide <=> UDP + Globoside (R05631, EC 2.4.1.79)

## Pathways
  Sphingolipid metabolism (map00600)
  Shigellosis (map05131)

## Networks
  Sphingolipid degradation (nt06014)
  Blood group carbohydrate antigen biosynthesis (nt06035)

## Comment
  Generic compound in reaction hierarchy
  Same as: G00093

## Cross-references
  CAS: 71965-57-6
  PubChem: 7308
  ChEBI: 180844 18313 185377
